Drug: Betaxolol (INN)
KEGG drug D07526

Properties
Formula: C18H29NO3
Exact mass: 307.2147
Mol weight: 307.43

Efficacy
Antiglaucoma, Antihypertensive, beta1-Adrenergic receptor antagonist

Targets
ADRB1

Pathways of the targets
Calcium signaling pathway (hsa04020)
cGMP-PKG signaling pathway (hsa04022)
cAMP signaling pathway (hsa04024)
Neuroactive ligand-receptor interaction (hsa04080)
Adrenergic signaling in cardiomyocytes (hsa04261)

Interactions
Drug interaction

Class
Cardiovascular agent
DG01466  Adrenergic receptor antagonist
DG01464  beta-Adrenergic receptor antagonist (Beta blocker)
DG01461  beta1-Adrenergic receptor antagonist
DG03231  Antihypertensive
Ophthalmic agent
DG03201  Intraocular pressure lowering agent

Classification
Anatomical Therapeutic Chemical (ATC) classification > C CARDIOVASCULAR SYSTEM > C07 BETA BLOCKING AGENTS > C07A BETA BLOCKING AGENTS > C07AB Beta blocking agents, selective > C07AB05 Betaxolol
Anatomical Therapeutic Chemical (ATC) classification > S SENSORY ORGANS > S01 OPHTHALMOLOGICALS > S01E ANTIGLAUCOMA PREPARATIONS AND MIOTICS > S01ED Beta blocking agents > S01ED02 Betaxolol
Drug groups > Cardiovascular agent > DG01466  Adrenergic receptor antagonist > DG01464  beta-Adrenergic receptor antagonist (Beta blocker) > DG01461  beta1-Adrenergic receptor antagonist > DG00315  Betaxolol
Drug groups > Cardiovascular agent > DG03231  Antihypertensive > DG00315  Betaxolol
Drug groups > Ophthalmic agent > DG03201  Intraocular pressure lowering agent > DG00315  Betaxolol
Target-based classification of drugs > G Protein-coupled receptors > Rhodopsin family > Adrenaline > ADRB1

Comment
Propranolol derivative
Same as: C06849
ATC code: C07AB05 S01ED02
Chemical structure group: DG00315
Product (DG00315): D00598<JP/US>

Cross-references
CAS: 63659-18-7
PubChem: 51091849
LigandBox: D07526
NIKKAJI: J19.271F
